MNXR177078: RXN-8114.c

Reaction: acetyl-CoA + trans-Homoaconitate + H2O = pentane-1,2,3,5-tetracarboxylic acid + CoA
Mass and charge balanced.
Compounds:
- acetyl-CoA (MNXM1104266; chebi:57288), C23H34N7O17P3S, charge -4, SMILES CC(=O)SCCNC(=O)CCNC(=O)[C@H](O)C(C)(C)COP(=O)([O-])OP(=O)([O-])OC[C@H]1O[C@@H](N2C=NC3=C2N=CN=C3N)[C@H](O)[C@@H]1OP(=O)([O-])[O-]
- trans-Homoaconitate (MNXM162779; chebi:80582), C7H8O6, charge 0, SMILES O=C(O)/C=C(\CCC(=O)O)C(=O)O
- H2O (WATER; mnx:WATER), H2O, charge 0, SMILES [H]O[H]
- pentane-1,2,3,5-tetracarboxylic acid (MNXM588955; chebi:176868), C9H12O8, charge 0, SMILES O=C(O)CCC(C(=O)O)C(CC(=O)O)C(=O)O
- CoA (MNXM727276; chebi:57287), C21H32N7O16P3S, charge -4, SMILES CC(C)(COP(=O)([O-])OP(=O)([O-])OC[C@H]1O[C@@H](N2C=NC3=C2N=CN=C3N)[C@H](O)[C@@H]1OP(=O)([O-])[O-])[C@@H](O)C(=O)NCCC(=O)NCCS

The same reaction in each source database:
- ModelSEED rxn24623 (RXN-8114.c): H2O + Acetyl-CoA + trans-homoaconitate = CoA + H+ + pentane-1,3,4,5-tetracarboxylate
